6beta-hydroxy-9beta-pimara-7,15-diene (cpd33447) in ModelSEED biochemistry

formula C20H32O, charge 0, mass 288.472; SMILES C=C[C@]1(C)CC[C@@H]2C(=C[C@@H](O)[C@H]3C(C)(C)CCC[C@]23C)C1; InChIKey VRCLHAIGCBXGLG-HPUSYDDDSA-N

Synonyms: 6beta-hydroxy-syn-pimaradiene

MetaCyc CPD-16670

Formed in:
- O2 + 9beta-Pimara-7,15-diene + Reduced flavin <=> H2O + H+ + Flavin + 6beta-hydroxy-9beta-pimara-7,15-diene (rxn44072)
Consumed in:
- 6beta-hydroxy-9beta-pimara-7,15-diene => 3beta-Hydroxy-9beta-pimara-7,15-diene-19,6beta-olide (rxn46405)